A KEGG ortholog group

## Pathways
* Legionellosis (map05134)

## Functional classification
* KEGG Orthology (KO) > Brite Hierarchies > Protein families: metabolism > Protein kinases
* Protein kinases > Serine/threonine kinases: Other > Bacterial family

This ortholog is serine/threonine-protein kinase LegK1.
KEGG ortholog K15486
Symbol: legK1
EC: 2.7.1.-

## References
* Newton HJ et al. Molecular pathogenesis of infections caused by Legionella pneumophila. Clin Microbiol Rev 23:274-98 (2010) doi:10.1128/CMR.00052-09
* Ge J et al. A Legionella type IV effector activates the NF-kappaB pathway by phosphorylating the IkappaB family of inhibitors. Proc Natl Acad Sci U S A 106:13725-30 (2009) doi:10.1073/pnas.0907200106
